A compound

Properties
Formula: C12H22N3O7P
Exact mass: 351.1195
Mol weight: 351.29

Reactions
N-Acetyldemethylphosphinothricin + 2 L-Alanine + 3 ATP + H2O <=> this compound + 3 AMP + 3 Diphosphate (R08872)
this compound + Methylcobalamin + S-Adenosyl-L-methionine + H+ + e- <=> N-Acetylbialaphos + Cob(II)alamin + 5'-Deoxyadenosine + L-Methionine (R08875, EC 2.1.1.326)
2 S-Adenosyl-L-methionine + this compound + Reduced acceptor <=> S-Adenosyl-L-homocysteine + 5'-Deoxyadenosine + L-Methionine + N-Acetylbialaphos + Acceptor (R13413, EC 2.1.1.326)

Pathways
Phosphonate and phosphinate metabolism (map00440)
Biosynthesis of secondary metabolites (map01110)

This compound is N-Acetyldemethylphosphinothricin tripeptide.
KEGG compound C17950

Cross-references
PubChem: 96024171
ChEBI: 81406
J-GLOBAL: J2.676.116F
